# t-Boc-FLFLF
Type: peptide

Targets:
- FPR1 [FPR1] (antagonist; pKi 6.0-6.5; human; PMID 8387097)
- FPR1 [FPR1] (antagonist; pIC50 6.6; human; PMID 1653806)
- FPR2 [FPR2] (antagonist; pIC50 4.3-6.0; human; PMID 6280748, 17687636)